Caption: A typical MetaCyc pathway. A short pathway was selected for this figure; the average number of metabolites in a MetaCyc pathway is 12.8, with the largest pathway containing 204 metabolites. The enzymes in this pathway have not yet been classified by the Enzyme Commission and were assigned M-numbers (see text). The green captions are links to the upstream pathways that produce the inputs for this pathway.
Paper: The MetaCyc database of metabolic pathways and enzymes. Ron Caspi, et al. Nucleic Acids Res. 2018 Jan 4;46(Database issue):D633-D639. PMC5753197, F1
Pathway figure: A typical MetaCyc pathway
